8 reactions in ModelSEED biochemistry, ordered through shared intermediates.

1. rxn21202 | RXN-10898.c | NAD + (-)-(alphaS,betaR)-GGE <=> NADH + H+ + (-)-(betaR)-MPHPV | dG'0 6.3 +/- 0.3 kcal/mol (eQuilibrator)
2. rxn21207 | RXN-10903.c | GSH + (-)-(betaR)-MPHPV <=> Guaiacol + GS-HPV I | dG'0 9.5 +/- 0.6 kcal/mol (eQuilibrator)
3. rxn21209 | RXN-10904.c | GSH + GS-HPV I <=> Oxidized glutathione + HPV | dG'0 -5.0 +/- 0.6 kcal/mol (eQuilibrator)
4. rxn45028 | unnamed reaction | HPV => GSH + GS-HPV I
5. rxn21206 | RXN-10902.c | GSH + (+)-(betaS)-MPHPV <=> Guaiacol + GS-HPV I | dG'0 9.5 +/- 0.6 kcal/mol (eQuilibrator)
6. rxn21203 | RXN-10899.c | NAD + (+)-(alphaR,betaS)-GGE <=> NADH + H+ + (+)-(betaS)-MPHPV | dG'0 6.3 +/- 0.3 kcal/mol (eQuilibrator)
7. rxn21205 | RXN-10901.c | NAD + (+)-(alphaS,betaS)-GGE <=> NADH + H+ + (+)-(betaS)-MPHPV | dG'0 6.3 +/- 0.3 kcal/mol (eQuilibrator)
8. rxn21204 | RXN-10900.c | NAD + (-)-(alphaR,betaR)-GGE <=> NADH + H+ + (-)-(betaR)-MPHPV | dG'0 6.3 +/- 0.3 kcal/mol (eQuilibrator)

The MetaCyc pathway above is guaiacylglycerol-β-guaiacyl ether degradation.
Classes: Polymeric Compound Degradation; Degradation/Utilization/Assimilation